Regulon: MntR regulon
Organism: Streptococcus uberis 0140J
Source: RegPrecise 3
Regulator type: Transcription factor
Regulation mode: repressor
Size: 6 genes in 4 operons
Method: comparative genomics reconstruction; positions are relative to the first gene's start codon
Biological process: Manganese homeostasis
Effector: Manganese ion, (Mn2+)
Regulator family: DtxR
Regulator locus tag: SUBp03
Regulog: MntR - Streptococcaceae

Regulated operons:
- prtA. Site: ATTATTAAGTATACTTAATAAT at -83 (score 5.7). Genes: prtA (SUB0826): C5a peptidase precursor (EC 3.4.21.-).
- SPy1434. Site: ATAATTAAGATGAATTAAATTG at -54 (score 5.3). Genes: SPy1434 (SUB1266): Predicted cation transporting ATPase (EC 3.6.3.3).
- mntR. Site: TTAATTAAGTATGGTTAATTAT at -117 (score 5.9). Genes: mntR (SUBp03): Manganese homeostasis transcriptional regulator MntR, DtxR family.
- mntA-mntB-mntC. Sites: ATAATTAACCATACTTAATTAA at -50 (score 6.1); TTAATTATATAATATAAATTAA at -32 (score 4.9). Genes: mntA (SUB0473): Manganese ABC transporter, substrate-binding protein; mntB (SUB0474): Manganese ABC transporter, ATP-binding protein; mntC (SUB0475): Manganese ABC transporter, permease protein.
